Transcription factor: HDAC11 (histone deacetylase 11)
Species: Homo sapiens
Database: OmniPath curated transcription factor targets

Targets, with the resources that list them (5):
- MYC (MYC proto-oncogene, bHLH transcription factor): TRRUST; PMID 20493879
- TNF (tumor necrosis factor): TRRUST; PMID 21239696
- IL17A (interleukin 17A): TRRUST; PMID 21239696
- TNFSF4 (TNF superfamily member 4): TRRUST; PMID 21239696
- IL10 (interleukin 10): TRRUST; PMID 19011628
